# Succinyl-CoA synthetase, ADP-forming

Organism: Homo sapiens
Source: CORUM
Purification: cosedimentation
Reference: PMID 15234968

Subunits (2):
- SUCLA2 (succinate-CoA ligase ADP-forming subunit beta): Succinate--CoA ligase [ADP-forming] subunit beta, mitochondrial
- SUCLG1 (succinate-CoA ligase GDP/ADP-forming subunit alpha): Succinate--CoA ligase [ADP/GDP-forming] subunit alpha, mitochondrial

Synonyms: succinyl-CoA ligase
Functions: protein binding; ATP binding; mitochondrion; purine nucleobase metabolic process; purine nucleotide metabolic process; metabolic process
Disease: A deletion in SUCLG1, a gene that encodes the alpha subunit of the Krebs-cycle enzyme succinate-coenzyme A ligase (SUCL) causes fatal infantile lactic acidosis(PMID:17668387).
